Peptidoglycan biosynthesis in Wolbachia pipientis wMel

Class: Cell wall biogenesis

Member: L-alanine/L-glutamate racemase, gene aar (WD_0925), UniProt Q73GL9, EC 5.1.1.1, 5.1.1.3
  L-alanine => D-alanine [RHEA:20249] PMID:28640457
  L-glutamate => D-glutamate [RHEA:12813] PMID:28640457
  L,L-cystathionine + H2O = L-homocysteine + pyruvate + NH4(+) [RHEA:13965] PMID:28640457
  Cofactors: pyridoxal 5'-phosphate
  Function: Catalyzes the racemization of L-alanine to D-alanine, and of L-glutamate to D-glutamate. The activity is low, but likely physiological since W.pipientis wMel lacks canonical alr and murI genes, while D-alanine and D-glutamate are essential components of peptidoglycan. Also displays a vestigial cystathionine beta-lyase (CBL) activity, cleaving cystathionine to homocysteine and pyruvate; however, this reaction does not seem to be physiologically relevant since the only met gene in the genome of this obligately intracellular parasitic bacterium is metC, demonstrating that it is a methionine auxotroph.
  Evidence for the pathway: curator inference (PMID:28640457)
Member: D-alanine--D-alanine ligase, gene ddl (WD_0095), UniProt Q73IQ8, EC 6.3.2.4
  2 D-alanine + ATP = D-alanyl-D-alanine + ADP + phosphate + H(+) [RHEA:11224]
  Cofactors: Mg(2+), Mn(2+)
  Location: Cytoplasm
  Function: Cell wall formation.
  Evidence for the pathway: by sequence model
Member: Phospho-N-acetylmuramoyl-pentapeptide-transferase, gene mraY (WD_1102), UniProt Q73G61, EC 2.7.8.13
  UDP-N-acetyl-alpha-D-muramoyl-L-alanyl-gamma-D-glutamyl-meso-2,6-diaminopimeloyl-D-alanyl-D-alanine + di-trans,octa-cis-undecaprenyl phosphate = di-trans,octa-cis-undecaprenyl diphospho-N-acetyl-alpha-D-muramoyl-L-alanyl-D-glutamyl-meso-2,6-diaminopimeloyl-D-alanyl-D-alanine + UMP [RHEA:28386]
  Cofactors: Mg(2+)
  Location: Cell membrane; Multi-pass membrane protein
  Evidence for the pathway: by sequence model
Member: UDP-N-acetylglucosamine 1-carboxyvinyltransferase, gene murA (WD_1197), UniProt Q73FX6, EC 2.5.1.7
  phosphoenolpyruvate + UDP-N-acetyl-alpha-D-glucosamine = UDP-N-acetyl-3-O-(1-carboxyvinyl)-alpha-D-glucosamine + phosphate [RHEA:18681]
  Location: Cytoplasm
  Evidence for the pathway: by sequence model
Member: UDP-N-acetylenolpyruvoylglucosamine reductase, gene murB (WD_0541), UniProt Q73HL4, EC 1.3.1.98
  UDP-N-acetyl-alpha-D-muramate + NADP(+) = UDP-N-acetyl-3-O-(1-carboxyvinyl)-alpha-D-glucosamine + NADPH + H(+) [RHEA:12248]
  Cofactors: FAD
  Location: Cytoplasm
  Evidence for the pathway: by sequence model
Member: UDP-N-acetylmuramate--L-alanine ligase, gene murC (WD_0495), UniProt P61683, EC 6.3.2.8
  UDP-N-acetyl-alpha-D-muramate + L-alanine + ATP = UDP-N-acetyl-alpha-D-muramoyl-L-alanine + ADP + phosphate + H(+) [RHEA:23372]
  Location: Cytoplasm
  Evidence for the pathway: by sequence model
Member: UDP-N-acetylmuramoylalanine--D-glutamate ligase, gene murD (WD_0849), UniProt Q73GT3, EC 6.3.2.9
  UDP-N-acetyl-alpha-D-muramoyl-L-alanine + D-glutamate + ATP = UDP-N-acetyl-alpha-D-muramoyl-L-alanyl-D-glutamate + ADP + phosphate + H(+) [RHEA:16429]
  Location: Cytoplasm
  Evidence for the pathway: by sequence model
Member: UDP-N-acetylglucosamine--N-acetylmuramyl-(pentapeptide) pyrophosphoryl-undecaprenol N-acetylglucosamine transferase, gene murG (WD_0323), UniProt Q73I55, EC 2.4.1.227
  di-trans,octa-cis-undecaprenyl diphospho-N-acetyl-alpha-D-muramoyl-L-alanyl-D-glutamyl-meso-2,6-diaminopimeloyl-D-alanyl-D-alanine + UDP-N-acetyl-alpha-D-glucosamine = di-trans,octa-cis-undecaprenyl diphospho-[N-acetyl-alpha-D-glucosaminyl-(1->4)]-N-acetyl-alpha-D-muramoyl-L-alanyl-D-glutamyl-meso-2,6-diaminopimeloyl-D-alanyl-D-alanine + UDP + H(+) [RHEA:31227]
  Location: Cell membrane; Peripheral membrane protein; Cytoplasmic side
  Evidence for the pathway: by sequence model
